Category: 4 TMS TMEM255 or Pfam FAM70 (TMEM255)
Organism: Homo sapiens
Source: TCDB, family

Members (2):
TMEM255A, TMEM255B